Il22: innate immunity interactions
Curated in InnateDB. Organism: Mus musculus.

- Stat3 physically associates with Il22 promoter (physical association; Il22 DNA). chromatin immunoprecipitation assay, common lymphoid progenitor, colon, PMID 24412612